Pathway: coenzyme A biosynthesis
Organism: Streptococcus pyogenes serotype M6 (strain ATCC BAA-946 / MGAS10394)

Class: Cofactor biosynthesis

Sub-pathway: CoA from (R)-pantothenate
Step 1 of 5: Pantothenate kinase, gene coaA (M6_Spy0934), UniProt Q5XBZ4, EC 2.7.1.33
  (R)-pantothenate + ATP = (R)-4'-phosphopantothenate + ADP + H(+) [RHEA:16373]
  Location: Cytoplasm
  Evidence for the pathway: by sequence model
Step 4 of 5: Phosphopantetheine adenylyltransferase, gene coaD (M6_Spy1288), UniProt Q5XAZ0, EC 2.7.7.3
  (R)-4'-phosphopantetheine + ATP + H(+) = 3'-dephospho-CoA + diphosphate [RHEA:19801]
  Cofactors: Mg(2+)
  Location: Cytoplasm
  Function: Reversibly transfers an adenylyl group from ATP to 4'-phosphopantetheine, yielding dephospho-CoA (dPCoA) and pyrophosphate.
  Evidence for the pathway: by sequence model
Step 5 of 5: Dephospho-CoA kinase, gene coaE (M6_Spy0435), UniProt Q5XDE3, EC 2.7.1.24
  3'-dephospho-CoA + ATP = ADP + CoA + H(+) [RHEA:18245]
  Location: Cytoplasm
  Evidence for the pathway: by sequence model
